Reaction: N(1)-acetylspermidine (MNXM501) [side 1] = N(1)-acetylspermidine (MNXM501) [side 2]
Mass and charge balanced. Transport between compartments.
Compounds:
- N(1)-acetylspermidine (MNXM501; chebi:58324), C9H23N3O, charge 2, SMILES CC(=O)NCCC[NH2+]CCCC[NH3+]

The same reaction in each source database:
- BiGG: N1-Acetylspermidine [model boundary] = N1-Acetylspermidine [extracellular]

Names: Exchange of N(1)-Acetylspermidine

Source identifiers: BiGG EX_N1aspmd_e
MetaNetX MNXR156636
